Regulatory pathways and candidate genes associated with fatty acid synthesis in B
New insights into the genetic networks affecting seed fatty acid concentrations in Brassica napus. Xiaodong Wang, et al. BMC Plant Biol. 2015;15:91. PMC4377205, F5

Potential regulatory pathways and candidate genes associated with fatty acid synthesis in B. napus . a, the fatty acid biosynthetic pathway; b, the phospholipid synthesis and other pathways; c, the triacylglycerol and fatty acid degradation. The black characters indicate genes detected in previous studies and also in this study, the red characters indicate genes not found in this study but in previous studies. The colored arrows indicate genes underlying a QTL which affects traits with additive effect, up-arrows indicate QTLs with positive additive and down-arrows a negative additive effect. The double-headed arrows indicate genes underlying different QTLs which affect the same trait with opposite additive effect at the same time based on the WinQTLcart2.5 and QTLNetwork_2.0 results (not combined results of the two). Different colors denote different traits as the bar shown at the lower right corner of the picture. The abbreviations of gene name are same with the following reference papers [,,].

Candidate Homo sapiens genes, from OCR of the figure and alias matching: PPAT, FAS, DBI, MAG, ABI3, PIKFYVE, FANCD2, GPAT2, PGP, GPAT4, AADAT, BCL2A1, PC, RPLP2, PLPP3, RPS6KA3, FANCE, DGAT1, ADGRL1, CD44, KYAT1, NDUFAB1, LPA, CHPF, ACSL1
